ModelSEED model template for microbial. Each reaction is followed by the functional roles that bring it into a model.

3 O2 + 4 o-Aminophenol <=> 6 H2O + 2 Isophenoxazine (rxn00054; conditional)
  requires: o-aminophenol oxidase (EC 1.10.3.4)
H2O + L-Tryptophan => NH3 + Pyruvate + indol (rxn00473; conditional)
  requires: Tryptophanase (EC 4.1.99.1)
O2 + indol <=> 2-Formylaminobenzaldehyde (rxn01680; conditional)
  requires: indole 2,3-dioxygenase (EC 1.13.11.17)
H2O + O2 + L-Tryptophan <=> NH3 + H2O2 + Indolepyruvate (rxn00477; conditional)
S-Adenosyl-L-methionine + Indolepyruvate <=> S-Adenosyl-homocysteine + H+ + 3-Methylindolepyruvate (rxn01449; conditional)
O2 + L-Tryptophan => N-Formylkynurenine (rxn00478; conditional)
  requires: Tryptophan 2,3-dioxygenase (EC 1.13.11.11) OR Indoleamine 2,3-dioxygenase (EC 1.13.11.52) OR tryptophan 2,3-dioxygenase (EC 1.13.11.11) OR indoleamine 2,3-dioxygenase (EC 1.13.11.52)
H2O + N-Formylkynurenine <=> L-Alanine + H+ + Formylanthranilate (rxn02767; conditional)
H2O + Formylanthranilate <=> Formate + H+ + Anthranilate (rxn00729; conditional)
O2 + Anthranilate + Tetrahydrobiopterin <=> H2O + Dihydrobiopterin + 3-Hydroxyanthranilate (rxn01327; conditional)
O2 + 3-Hydroxyanthranilate => 2-Amino-3-carboxymuconate semialdehyde (rxn01927; conditional)
  requires: 3-hydroxyanthranilate 3,4-dioxygenase (EC 1.13.11.6)
2-Amino-3-carboxymuconate semialdehyde => H2O + H+ + Quinolinate (rxn02989; conditional)
  requires: 3-hydroxyanthranilate 3,4-dioxygenase (EC 1.13.11.6)
O2 + L-Tryptophan => H2O + CO2 + Indole-3-acetamide (rxn00479; conditional)
  requires: Tryptophan 2-monooxygenase (EC 1.13.12.3)
H2O + Indole-3-acetamide => NH3 + Indoleacetate (rxn02222; conditional)
  requires: Aliphatic amidase amiE (EC 3.5.1.4) OR Indoleacetamide hydrolase (EC 3.5.1.-)
O2 + H+ + Indoleacetate <=> CO2 + 3-Methyldioxyindole (rxn02218; gapfilling)
O2 + L-Tryptophan + H+ <=> CO2 + NH3 + 3-Indoleglycolaldehyde (rxn00480; conditional)
  requires: tryptophan 2'-dioxygenase (EC 1.13.99.3)
2-Oxoglutarate + L-Tryptophan <=> L-Glutamate + Indolepyruvate (rxn00483; conditional)
H+ + Indolepyruvate => CO2 + Indoleacetaldehyde (rxn01450; conditional)
  requires: Aromatic-L-amino-acid decarboxylase (EC 4.1.1.28) OR Indole-3-pyruvate decarboxylase (EC 4.1.1.74)
H2O + NAD + Indoleacetaldehyde <=> NADH + 2 H+ + Indoleacetate (rxn01937; conditional)
O2 + Indoleacetate <=> 2-Formaminobenzoylacetate (rxn02223; gapfilling)
L-Tryptophan + H+ => CO2 + Tryptamine (rxn00484; conditional)
  requires: Aromatic-L-amino-acid decarboxylase (EC 4.1.1.28)
H2O + O2 + Tryptamine <=> NH3 + H2O2 + Indoleacetaldehyde (rxn01564; conditional)
H2O + O2 + Indoleacetaldehyde <=> H2O2 + H+ + Indoleacetate (rxn11964; conditional)
  requires: indole-3-acetaldehyde oxidase (EC 1.2.3.7)
O2 + Dihydroxyindole <=> CO2 + H+ + Anthranilate (rxn00724; conditional)
  requires: 2,3-dihydroxyindole 2,3-dioxygenase (EC 1.13.11.23)
O2 + Anthranilate + FADH2 => H2O + FAD + 3-Hydroxyanthranilate (rxn16359; conditional)
4 O2 + 2 3-Hydroxyanthranilate <=> 2 H2O2 + 2 H+ + 2 O2- + Cinnavalininate (rxn11962; conditional)
  requires: catalase (EC 1.11.1.6)
H2O + L-Kynurenine <=> L-Alanine + H+ + Anthranilate (rxn00728; conditional)
Pyruvate + L-Tryptophan <=> L-Alanine + Indolepyruvate (rxn20881; gapfilling)
NADPH + O2 + H+ + Indolepyruvate => H2O + NADP + CO2 + Indoleacetate (rxn28899; gapfilling)
O2 + L-Tryptophan + Tetrahydrobiopterin <=> H2O + Dihydrobiopterin + 5-Hydroxy-L-tryptophan (rxn01325; conditional)
2-Oxoglutarate + 5-Hydroxy-L-tryptophan <=> L-Glutamate + 5-Hydroxyindolepyruvate (rxn01947; conditional)
2-Oxoglutarate + L-Kynurenine <=> L-Glutamate + 4-(2-Aminophenyl)-2,4-dioxobutanoate (rxn01435; conditional)
2-Oxoglutarate + 3-Hydroxy-L-kynurenine <=> L-Glutamate + 4-(2-Amino-3-hydroxyphenyl)-2,4-dioxobutanoate (rxn02912; conditional)
NADPH + O2 + H+ + L-Kynurenine => H2O + NADP + 3-Hydroxy-L-kynurenine (rxn01438; conditional)
  requires: Kynurenine 3-monooxygenase (EC 1.14.13.9)
H2O + 3-Hydroxy-L-kynurenine => L-Alanine + H+ + 3-Hydroxyanthranilate (rxn01930; conditional)
  requires: Kynureninase (EC 3.7.1.3)
NAD + Indolelactate <=> NADH + H+ + Indolepyruvate (rxn01447; conditional)
  requires: indolelactate dehydrogenase (EC 1.1.1.110)
NAD + Tryptophol <=> NADH + H+ + Indoleacetaldehyde (rxn01938; conditional)
  requires: indole-3-acetaldehyde reductase (NADH) (EC 1.1.1.190)
NADP + Tryptophol <=> NADPH + H+ + Indoleacetaldehyde (rxn01939; conditional)
  requires: indole-3-acetaldehyde reductase (NADPH) (EC 1.1.1.191)
NADH + O2 + H+ + Kynurenate <=> NAD + 7,8-Dihydro-7,8-dihydroxykynurenate (rxn02463; conditional)
NAD + 7,8-Dihydro-7,8-dihydroxykynurenate <=> NADH + H+ + 7,8-Dihydroxykynurenate (rxn02328; conditional)
O2 + 7,8-Dihydroxykynurenate <=> H+ + 5-(3'-Carboxy-3'-oxopropenyl)-4,6-dihydroxypicolinate (rxn02329; conditional)
  requires: 7,8-dihydroxykynurenate 8,8a-dioxygenase (EC 1.13.11.10)
NADPH + 5-(3'-Carboxy-3'-oxopropenyl)-4,6-dihydroxypicolinate <=> NADP + 5-(3'-Carboxy-3'-oxopropyl)-4,6-dihydroxypicolinate (rxn03361; conditional)
NADPH + O2 + H+ + Kynurenate <=> NADP + 7,8-Dihydro-7,8-dihydroxykynurenate (rxn02464; conditional)
O2 + H+ + Acetylindoxyl <=> H2O + N-Acetylisatin (rxn02732; gapfilling)
H2O + NAD + 5-(2'-Formylethyl)-4,6-dihydroxypicolinate <=> NADH + 2 H+ + 5-(2'-Carboxyethyl)-4,6-dihydroxypicolinate (rxn03365; conditional)
H2O + NADP + 5-(2'-Formylethyl)-4,6-dihydroxypicolinate <=> NADPH + 2 H+ + 5-(2'-Carboxyethyl)-4,6-dihydroxypicolinate (rxn03366; conditional)
NADPH + O2 + H+ + L-Cysteine + Indole-3-acetaldoxime <=> 2 H2O + NADP + S-(Indolylmethylthiohydroximoyl)-L-cysteine (rxn12018; gapfilling)
H2O + S-(Indolylmethylthiohydroximoyl)-L-cysteine <=> NH3 + Pyruvate + H+ + Indolylmethylthiohydroximate (rxn12019; gapfilling)
UDP-glucose + Indolylmethylthiohydroximate <=> UDP + Indolylmethyl-desulfoglucosinolate (rxn11701; conditional)
3-phosphoadenylylsulfate + Indolylmethyl-desulfoglucosinolate <=> Adenosine 3-5-bisphosphate + H+ + Glucobrassicin (rxn11704; gapfilling)
H2O + Glucobrassicin <=> D-Glucose + Sulfate + H+ + S + 3-Indoleacetonitrile (rxn02865; conditional)
2 H2O + 3-Indoleacetonitrile <=> NH3 + Indoleacetate (rxn02219; conditional)
2 NADPH + 2 O2 + L-Tryptophan + 2 H+ <=> 3 H2O + 2 NADP + CO2 + 3-Indoleacetaldoxime (rxn14002; conditional)
3-Indoleacetaldoxime <=> H2O + 3-Indoleacetonitrile (rxn02864; conditional)
  requires: indoleacetaldoxime dehydratase (EC 4.99.1.6)
NAD + CoA + 2-Oxoadipate <=> NADH + CO2 + Glutaryl-CoA (rxn01418; conditional)
NAD + NH3 + 2-Oxoadipate <=> H2O + NADH + H+ + o-Aminomuconate (rxn01421; conditional)
NADP + NH3 + 2-Oxoadipate <=> H2O + NADPH + H+ + o-Aminomuconate (rxn01422; conditional)
S-Adenosyl-L-methionine + Tryptamine <=> S-Adenosyl-homocysteine + H+ + N-Methyltryptamine (rxn01565; conditional)
  requires: amine N-methyltransferase (EC 2.1.1.49)
H+ + 5-Hydroxy-L-tryptophan <=> CO2 + Serotonin (rxn01948; conditional)
H2O + O2 + Serotonin <=> NH3 + H2O2 + 5-Hydroxyindoleacetaldehyde (rxn02081; conditional)
H2O + NAD + 5-Hydroxyindoleacetaldehyde <=> NADH + 2 H+ + 5-Hydroxyindoleacetate (rxn03354; conditional)
S-Adenosyl-L-methionine + 5-Hydroxyindoleacetate <=> S-Adenosyl-homocysteine + H+ + 5-Methoxyindoleacetate (rxn03356; conditional)
O2 + 5-Hydroxy-L-tryptophan <=> 5-Hydroxy-N-formylkynurenine (rxn01949; conditional)
  requires: indoleamine 2,3-dioxygenase (EC 1.13.11.52)
H2O + 5-Hydroxy-N-formylkynurenine <=> Formate + H+ + 5-Hydroxykynurenine (rxn03362; conditional)
CO2 + 5-Hydroxykynurenamine <=> H+ + 5-Hydroxykynurenine (rxn03360; conditional)
O2 + 5-Hydroxykynurenamine <=> NH3 + H2O2 + Quinoline-4,6-diol (rxn03359; conditional)
O2 + Serotonin <=> Formyl-5-hydroxykynurenamine (rxn02082; conditional)
  requires: indoleamine 2,3-dioxygenase (EC 1.13.11.52)
S-Adenosyl-L-methionine + Serotonin <=> S-Adenosyl-homocysteine + H+ + N-Methylserotonin (rxn02083; conditional)
  requires: amine N-methyltransferase (EC 2.1.1.49)
Acetyl-CoA + Serotonin <=> CoA + H+ + N-Acetylserotonin (rxn02084; conditional)
S-Adenosyl-L-methionine + N-Acetylserotonin <=> S-Adenosyl-homocysteine + H+ + Melatonin (rxn02244; conditional)
O2 + Melatonin <=> Formyl-N-acetyl-5-methoxykynurenamine (rxn02592; conditional)
  requires: indoleamine 2,3-dioxygenase (EC 1.13.11.52)
H2O + o-Aminomuconate <=> NH3 + 4-Oxalocrotonate (rxn02743; conditional)
  requires: 2-aminomuconate deaminase (EC 3.5.99.5)
H2O + NAD + 2-Aminomuconate semialdehyde <=> NADH + 2 H+ + o-Aminomuconate (rxn02744; conditional)
  requires: aminomuconate-semialdehyde dehydrogenase (EC 1.2.1.32)
Indole-3-acetamide <=> H2O + 3-Indoleacetonitrile (rxn02823; conditional)
H+ + 3-Hydroxy-L-kynurenine <=> CO2 + 3-Hydroxykynurenamine (rxn02913; conditional)
O2 + 3-Hydroxykynurenamine <=> NH3 + H2O2 + Quinoline-4,8-diol (rxn03358; conditional)
H+ + 2-Amino-3-carboxymuconate semialdehyde <=> CO2 + 2-Aminomuconate semialdehyde (rxn03003; conditional)
NADPH + O2 + H+ + indol <=> H2O + NADP + Indoxyl (rxn11560; conditional)
H2O + O2 + 5-Hydroxyindoleacetaldehyde <=> H2O2 + H+ + 5-Hydroxyindoleacetate (rxn11631; conditional)
  requires: aldehyde oxidase (EC 1.2.3.1)
5-Hydroxykynurenine + 2-Oxo acid <=> 4-(2-Amino-5-hydroxyphenyl)-2,4-dioxobutanoate + Amino acid (rxn11632; conditional)
5-Methyltetrahydrofolate + Serotonin <=> Tetrahydrofolate + 5-MeOT (rxn11970; conditional)
NADPH + O2 + Tryptamine <=> H2O + NADP + N-Hydroxyl-tryptamine (rxn14082; conditional)
NADPH + O2 + H+ + L-Cysteine + 3-Indoleacetaldoxime <=> 2 H2O + NADP + S-(Indolylmethylthiohydroximoyl)-L-cysteine (rxn14354; gapfilling)
3-Indoleacetaldoxime => Indoleacetaldehyde (rxn15763; conditional)
indol => Indoleacetate (rxn15765; conditional)

These steps belong to the pathway Tryptophan metabolism.